S-adenosyl-L-methionine biosynthesis in Burkholderia ambifaria (strain ATCC BAA-244 / DSM 16087 / CCUG 44356 / LMG 19182 / AMMD) (Burkholderia cepacia (strain AMMD))

Class: Amino-acid biosynthesis

Sub-pathway: S-adenosyl-L-methionine from L-methionine
Step 1 of 1: S-adenosylmethionine synthase, gene metK (Bamb_3129), UniProt Q0BAY8, EC 2.5.1.6
  L-methionine + ATP + H2O = S-adenosyl-L-methionine + phosphate + diphosphate [RHEA:21080]
  Cofactors: Mg(2+), K(+)
  Location: Cytoplasm
  Evidence for the pathway: by sequence model
